# Gibberellin A1 biosynthesis, GGPP => GA1
KEGG module M00929
Class: Pathway modules > Biosynthesis of terpenoids and polyketides > Terpenoid biosynthesis

Reaction steps:
1) Geranylgeranyl diphosphate => ent-Copalyl diphosphate. Geranylgeranyl diphosphate <=> ent-Copalyl diphosphate (R02068, EC 5.5.1.13); catalysed by ent-copalyl diphosphate/ent-kaurene synthase (CPS-KS, K20657).
2) ent-Copalyl diphosphate => ent-Kaurene. ent-Copalyl diphosphate <=> ent-Kaurene + Diphosphate (R05092, EC 4.2.3.19); catalysed by ent-copalyl diphosphate/ent-kaurene synthase (CPS-KS, K20657).
3) ent-Kaurene => Kaur-16-en-18-ol. ent-Kaurene + [Reduced NADPH---hemoprotein reductase] + Oxygen <=> Kaur-16-en-18-ol + [Oxidized NADPH---hemoprotein reductase] + H2O (R06291, EC 1.14.14.86); catalysed by ent-kaurene oxidase (CYP503, K21292).
4) Kaur-16-en-18-ol => Kaur-16-en-18-al. Kaur-16-en-18-ol + [Reduced NADPH---hemoprotein reductase] + Oxygen <=> Kaur-16-en-18-al + [Oxidized NADPH---hemoprotein reductase] + 2 H2O (R06292, EC 1.14.14.86); catalysed by ent-kaurene oxidase (CYP503, K21292).
5) Kaur-16-en-18-al => Kaur-16-en-18-oic acid. Kaur-16-en-18-al + [Reduced NADPH---hemoprotein reductase] + Oxygen <=> Kaur-16-en-18-oic acid + [Oxidized NADPH---hemoprotein reductase] + H2O (R06293, EC 1.14.14.86); catalysed by ent-kaurene oxidase (CYP503, K21292).
6) Kaur-16-en-18-oic acid => ent-7alpha-Hydroxykaur-16-en-19-oic acid. Kaur-16-en-18-oic acid + [Reduced NADPH---hemoprotein reductase] + Oxygen <=> ent-7alpha-Hydroxykaur-16-en-19-oic acid + [Oxidized NADPH---hemoprotein reductase] + H2O (R06294, EC 1.14.14.107); catalysed by cytochrome P450 monooxygenase 1 (P450I, CYP68A, K12917).
7) ent-7alpha-Hydroxykaur-16-en-19-oic acid => Gibberellin A12 aldehyde. ent-7alpha-Hydroxykaur-16-en-19-oic acid + [Reduced NADPH---hemoprotein reductase] + Oxygen <=> Gibberellin A12 aldehyde + [Oxidized NADPH---hemoprotein reductase] + 2 H2O (R06295, EC 1.14.14.107); catalysed by cytochrome P450 monooxygenase 1 (P450I, CYP68A, K12917).
8) Gibberellin A12 aldehyde => Gibberellin A14 aldehyde. Gibberellin A12 aldehyde <=> Gibberellin A14 aldehyde (R06341); catalysed by cytochrome P450 monooxygenase 1 (P450I, CYP68A, K12917).
9) Gibberellin A14 aldehyde => Gibberellin A14. Gibberellin A14 aldehyde <=> Gibberellin A14 (R06339); catalysed by cytochrome P450 monooxygenase 1 (P450I, CYP68A, K12917).
10) Gibberellin A14 => Gibberellin A37 open lactone. Gibberellin A14 <=> Gibberellin A37 open lactone (R06324); catalysed by cytochrome P450 monooxygenase 2 (P450II, CYP68B, K12918).
11) Gibberellin A37 open lactone => Gibberellin A36. Gibberellin A37 open lactone <=> Gibberellin A36 (R06325); catalysed by cytochrome P450 monooxygenase 2 (P450II, CYP68B, K12918).
12) Gibberellin A36 => Gibberellin A4. Gibberellin A36 <=> Gibberellin A4 + CO2 (R06327); catalysed by cytochrome P450 monooxygenase 2 (P450II, CYP68B, K12918).
13) Gibberellin A4 => Gibberellin A1. Gibberellin A4 <=> Gibberellin A1 (R06619); catalysed by cytochrome P450 monooxygenase 3 (P450III, CYP69A, K12919).

Required orthologs, block by block:
1) ent-copalyl diphosphate/ent-kaurene synthase (CPS-KS, K20657)
2) ent-kaurene oxidase (CYP503, K21292)
3) cytochrome P450 monooxygenase 1 (P450I, CYP68A, K12917)
4) cytochrome P450 monooxygenase 2 (P450II, CYP68B, K12918)
5) cytochrome P450 monooxygenase 3 (P450III, CYP69A, K12919)

Logical definition:
K20657 K21292 K12917 K12918 K12919

Pathways:
  Diterpenoid biosynthesis (map00904)
  Metabolic pathways (map01100)
  Biosynthesis of secondary metabolites (map01110)

References:
  Tudzynski B et al. The gibberellin 20-oxidase of Gibberella fujikuroi is a multifunctional monooxygenase. J Biol Chem 277:21246-53 (2002) doi:10.1074/jbc.M201651200
  Tudzynski B et al. Characterization of the final two genes of the gibberellin biosynthesis gene cluster of Gibberella fujikuroi: des and P450-3 encode GA4 desaturase and the 13-hydroxylase, respectively. J Biol Chem 278:28635-43 (2003) doi:10.1074/jbc.M301927200
